Reaction: PMF (MNXM01) [side 1] + Prolyl-Histidine (MNXM744856) [side 1] = PMF (MNXM01) [side 2] + Prolyl-Histidine (MNXM744856) [side 2]
Mass and charge balanced. Transport between compartments.
Compounds:
- PMF (MNXM01; mnx:PMF), H, charge 1, SMILES [H+]
- Prolyl-Histidine (MNXM744856; biggM:prohis), C11H16N4O3, charge 0, SMILES O=C(N[C@@H](CC1=CNC=N1)C(=O)O)C1CCCN1

The same reaction in each source database:
- BiGG: H+ [cytosol] + Prolyl-Histidine [cytosol] = H+ [extracellular] + Prolyl-Histidine [extracellular]
- VMH: h [extracellular] + Prolyl-Histidine [extracellular] => h [cytosol] + Prolyl-Histidine [cytosol]

Names: Transport of ProHis, Extracellular

Source identifiers: BiGG PROHISt, VMH PROHISt
MetaNetX MNXR162346
